A mathematical model


Rules and equations
- d(VVs)/dt = ((-gL) * (VVs - VL) - INa - INaP - IKdr - IA - Iz - ICa - IKC - IAHP + Iappx) / Cm
- d(hhs)/dt = phi * (GAMMAF(VVs, thetah, sigmah) - hhs) / (1 + 7.5 * GAMMAF(VVs, t_tauh, -6))
- d(nns)/dt = phi * (GAMMAF(VVs, thetan, sigman) - nns) / (1 + 5 * GAMMAF(VVs, t_taun, -15))
- d(bbs)/dt = (GAMMAF(VVs, thetab, sigmab) - bbs) / tauBs
- d(zzs)/dt = (GAMMAF(VVs, thetaz, sigmaz) - zzs) / tauZs
- d(rrs)/dt = (GAMMAF(VVs, thetar, sigmar) - rrs) / tauRs
- d(ccs)/dt = (GAMMAF(VVs, thetac, sigmac) - ccs) / tauKc
- d(qqs)/dt = (ZFUNC(aq, Ca, pwrq) - qqs) / tauq
- d(Ca)/dt = (-uuCa) * ICa - Ca / tauCa
- (variable not named in the file) = 1 / (1 + exp((-(VV - theta)) / sigma))
- (variable not named in the file) = 1 / (1 + AA^zz / CA^zz)
- Iappx = Iapp
- Minfs = GAMMAF(VVs, thetam, sigmam)
- Pinfs = GAMMAF(VVs, thetap, sigmap)
- Ainfs = GAMMAF(VVs, thetaa, sigmaa)
- mKCa = ZFUNC(ac, Ca, pwrc)
- INa = gNa * Minfs^pms * hhs * (VVs - VNa)
- INaP = gNaP * Pinfs * (VVs - VNa)
- IKdr = gKdr * nns^pns * (VVs - VK)
- IA = gA * Ainfs^3 * bbs * (VVs - VK)
- Iz = gZ * zzs * (VVs - VK)
- ICa = gCa * rrs^2 * (VVs - VCa)
- IKC = gKCa * mKCa * ccs * (VVs - VK)
- IAHP = gKAHP * qqs * (VVs - VK)
- (variable not named in the file) = 0.000787

Functions
- max(x, y) = {x if x > y; otherwise y}
- min(x, y) = {x if x < y; otherwise y}
- heav(x) = {0 if x < 0; 1 if x > 0}

Parameters
Cm = 1; pms = 3; pns = 4; VNa = 55; t_tauh = -40.5; t_taun = -27; thetaa = -50; sigmaa = 20; thetab = -80; sigmab = -6; tauBs = 15; thetam = -30
sigmam = 9.5; sigmah = -7; sigman = 10; sigmaz = 5; VCa = 120; thetar = -20; sigmar = 10; thetac = -30; sigmac = 7; pwrc = 1; pwrq = 4; gNa = 35
gKdr = 6; gL = 0.05; Iapp = 1; gA = 1.4; gNaP = 0.2; gZ = 1; thetaz = -39; tauZs = 75; phi = 10; thetah = -45; thetan = -35; thetap = -41
sigmap = 3; VK = -90; VL = -70; gCa = 0.08; gKCa = 10; gKAHP = 5; tauRs = 1; aq = 2; ac = 6; tauq = 450; tauCa = 13; uuCa = 0.13
tauKc = 2; VVs = -71.962; hhs = 0.979199; nns = 0.0242166; bbs = 0.207565; zzs = 0.0013689; rrs = 0.005507; ccs = 0.002486; qqs = 0; Ca

This is nca.ode (SBML model, repository matthiaskoenig/sbmlutils).



XPP model
This model was converted from XPP ode format to SBML using sbmlutils-0.1.5a6.
# Excitatory cortical neurons, normal [Ca]. # number Cm=1.0 number pms=3,pns=4 number VNa=55.0,t_tauh=-40.5,t_taun=-27.0 number thetaa=-50.0,sigmaa=20.0,thetab=-80.0,sigmab=-6.0,tauBs=15.0 number thetam=-30.0,sigmam=9.5,sigmah=-7.0,sigman=10.0,sigmaz=5.0 number VCa=120 number thetar=-20.0,sigmar=10.0,thetac=-30,sigmac=7 number pwrc=1,pwrq=4 # p gNa=35.0,gKdr=6.0,gL=0.05,Iapp=1.0 p gA=1.4,gNaP=0.2,gZ=1.0 p thetaz=-39.0,tauZs=75.0 p phi=10.0, thetah=-45.0 p thetan=-35.0,thetap=-41.0,sigmap=3.0 p VK=-90.0,VL=-70.0 p gCa=0.08,gKCa=10.0,gKAHP=5 p tauRs=1.0,aq=2,ac=6,tauq=450,tauCa=13,uuCa=0.13,tauKc=2 # GAMMAF(VV,theta,sigma)=1.0/(1.0+exp(-(VV-theta)/sigma)) ZFUNC(AA,CA,zz)=1/(1+(AA^zz/CA^zz)) # VVs'=(-gL*(VVs-VL)-INa-INaP-IKdr-IA-Iz-ICa-IKC-IAHP+Iappx)/Cm hhs'=phi*(GAMMAF(VVs,thetah,sigmah)-hhs)/(1.0+7.5*GAMMAF(VVs,t_tauh,-6.0)) nns'=phi*(GAMMAF(VVs,thetan,sigman)-nns)/(1.0+5.0*GAMMAF(VVs,t_taun,-15.0)) bbs'=(GAMMAF(VVs,thetab,sigmab)-bbs)/tauBs zzs'=(GAMMAF(VVs,thetaz,sigmaz)-zzs)/tauZs rrs'=(GAMMAF(VVs,thetar,sigmar)-rrs)/tauRs ccs'=(GAMMAF(VVs,thetac,sigmac)-ccs)/tauKc qqs'=(ZFUNC(aq,Ca,pwrq)-qqs)/tauq Ca'=-uuCa*ICa-Ca/tauCa # Iappx=Iapp #if(t<=3.0)then(Iapp)else(0.0) Minfs=GAMMAF(VVs,thetam,sigmam) Pinfs=GAMMAF(VVs,thetap,sigmap) Ainfs=GAMMAF(VVs,thetaa,sigmaa) mKCa=ZFUNC(ac,Ca,pwrc) # INa=gNa*(Minfs^pms)*hhs*(VVs-VNa) INaP=gNaP*Pinfs*(VVs-VNa) IKdr=gKdr*(nns^pns)*(VVs-VK) IA=gA*Ainfs^3*bbs*(VVs-VK) Iz=gZ*zzs*(VVs-VK) ICa=gCa*rrs^2*(VVs-VCa) IKC=gKCa*mKCa*ccs*(VVs-VK) IAHP=gKAHP*qqs*(VVs-VK) # VVs(0)=-71.962 hhs(0)=0.979199 nns(0)=0.0242166 bbs(0)=0.207565 zzs(0)=0.0013689 Ca[0]=0.000787 rrs(0)=0.005507 ccs(0)=0.002486 qqs(0)=0.0 # @ MAXSTOR=800000 @ BACK=Black @ XP=T @ YP=VVs @ AXES=2 @ TOTAL=500.0 @ DT=0.05 @ NJMP=1 @ T0=0.0 @ TRANS=0.0 @ NMESH=40 @ METH=rungekutta @ DTMIN=0.001 @ DTMAX=1.0 @ TOLER=0.00001 @ BOUND=10000.0 @ DELAY=0 @ XLO=0.0, XHI=500.0, YLO=-90.0, YHI=30.0 @ NTST=50,NMAX=2000,NPR=50 @ DS=0.02,DSMIN=0.001,DSMAX=0.5 @ PARMIN=-10,PARMAX=50,NORMMIN=0.0,NORMMAX=10000.0 @ AUTOVAR=VVs1,AUTOXMIN=-10.0,AUTOXMAX=50.0,AUTOYMIN=-90.0,AUTOYMAX=50.0 done
This file has been produced by sbmlutils.
Copyright © 2017 Matthias Koenig
Redistribution and use of any part of this model, with or without modification, are permitted provided that the following conditions are met:
Redistributions of this SBML file must retain the above copyright notice, this list of conditions and the following disclaimer.
Redistributions in a different form must reproduce the above copyright notice, this list of conditions and the following disclaimer in the documentation and/or other materials provided with the distribution.